FEM1C: pathway-derived functional interactions
Reactome functional interaction network. Organism: Homo sapiens.

FEM1C is acted on by [catalysis] COPS2, COPS3, COPS4, COPS5, COPS6, COPS7A, COPS7B, COPS8, GPS1.
FEM1C is functionally linked, without direction, to [same complex, shared input] CAND1, CCDC22, COMMD1, NEDD8, UBE2M.
FEM1C is functionally linked, without direction, to [same complex] CUL2, ELOB, ELOC, RBX1.